Pathway figure: Transcriptome of human neuroblastoma SH-SY5Y cells in response to 2B protein of enterovirus-A71
Paper: Transcriptome of human neuroblastoma SH-SY5Y cells in response to 2B protein of enterovirus-A71. Kittisak Suanpan, et al. Sci Rep. 2022;12:1765. PMC8810792, F7
Candidate Homo sapiens genes, from OCR of the figure and alias matching: IL32, CCL2, PLAT, PTGES, TNFRSF9, TNF, BIRC3, RELB

Caption: Summary of major upregulated genes and biological pathways in human neuroblastoma SH-SY5Y cells in response to 2B protein of enterovirus-A71 (EV-A71). The EV-A71 2B protein increases cytosolic calcium (Ca2+). The aberrant level of cytosolic Ca2+ triggers Ca2+-related signaling pathways participating gene expression, apoptosis, inflammatory response, non-canonical NF-κB signal transduction, and long-term potentiation of neuron. CCL2, IL32, PLAT, PTGES, and PHLDA1 are associated with neuroinflammation. The EV-A71 2B might activate non-canonical NF-κB signaling pathway through TNFRSF9, BIRC3, and RelB by unidentified mechanism which lead to expression of CCL2.
